Ligand: NODAL
Organism: Homo sapiens
Protein name: Nodal homolog

Receptors in cell-cell communication lists:
1. ACVR1C (Activin receptor type-1C): listed by Baccin 2019 (via LIANA), CellCall (via LIANA), CellTalkDB, ConnectomeDB2025, EMBRACE (via LIANA), HPMR (via LIANA), LRdb, NicheNet v1, NicheNet v2, OmniPath ligrecextra, Ramilowski 2015, connectomeDB2020, iTALK; secreted ligand; literature supported; stimulation; PMID 12606401, 11485994, 15531507
2. ACVR2B (Activin receptor type-2B): listed by Baccin 2019 (via LIANA), CellCall (via LIANA), CellTalkDB, ConnectomeDB2025, EMBRACE (via LIANA), HPMR (via LIANA), LRdb, NicheNet v1, NicheNet v2, OmniPath ligrecextra, Ramilowski 2015, connectomeDB2020, iTALK; secreted ligand; inferred from the human pair; literature supported; stimulation; PMID 11952836, 11485994, 16446785, 23331499
3. ACVR1B (Activin receptor type-1B): listed by Baccin 2019 (via LIANA), CellCall (via LIANA), CellTalkDB, ConnectomeDB2025, EMBRACE (via LIANA), LRdb, NicheNet v1, NicheNet v2, OmniPath ligrecextra, Ramilowski 2015, connectomeDB2020, iTALK; secreted ligand; inferred from the human pair; literature supported; stimulation; PMID 11952836, 11485994, 19874624
4. ACVR2A (Activin receptor type-2A): listed by Baccin 2019 (via LIANA), CellCall (via LIANA), CellTalkDB, ConnectomeDB2025, EMBRACE (via LIANA), LRdb, NicheNet v1, NicheNet v2, OmniPath ligrecextra, Ramilowski 2015, connectomeDB2020, iTALK; secreted ligand; inferred from the human pair; literature supported; stimulation; PMID 11952836
5. ACVR1B+ACVR2A+CFC1: listed by CellChatDB (via LIANA), CellChatDB v2, CellPhoneDB v5, LIANA consensus, OmniPath ligrecextra; NODAL signalling; secreted signaling; KEGG: hsa04350; Signaling by NODAL; ligand-receptor; PMID 17287255
6. ACVR1B+ACVR2B+CFC1: listed by CellChatDB (via LIANA), CellChatDB v2, CellPhoneDB v5, LIANA consensus, OmniPath ligrecextra; NODAL signalling; secreted signaling; KEGG: hsa04350; Signaling by NODAL; ligand-receptor; PMID 17287255, 22710174
7. ACVR1B+ACVR2B: listed by Cellinker (via LIANA), ICELLNET (via LIANA), ICELLNET v2, LIANA consensus; Cytokine: TGF; PMID 17878607
8. ACVR1C+ACVR2A: listed by Cellinker (via LIANA), ICELLNET (via LIANA), ICELLNET v2, LIANA consensus; Cytokine: TGF; PMID 17878607
9. ACVR1C+ACVR2B: listed by Cellinker (via LIANA), ICELLNET (via LIANA), ICELLNET v2, LIANA consensus; Cytokine: TGF; PMID 17878607
10. ACVR1C+ACVR2B+CFC1: listed by CellChatDB (via LIANA), CellChatDB v2, CellPhoneDB v5, OmniPath ligrecextra; NODAL signalling; secreted signaling; KEGG: hsa04350; Signaling by NODAL; ligand-receptor; PMID 17287255, 15150278
11. ACVR1B+ACVR2A: listed by ICELLNET (via LIANA), ICELLNET v2, LIANA consensus; Cytokine: TGF; PMID 17878607
12. ACVR1B+ACVR2B+TDGF1: listed by CellPhoneDB (via LIANA), CellPhoneDB v5, LIANA consensus; Signaling by NODAL; ligand-receptor; PMID 22710174
13. ACVR1C+ACVR2A+CFC1: listed by CellChatDB (via LIANA), CellChatDB v2, LIANA consensus; NODAL signalling; secreted signaling; KEGG: hsa04350; PMID 17287255
14. SMAD3 (SMAD family member 3): listed by CellTalkDB, LRdb, OmniPath ligrecextra; PMID 32196115, 19688838, 21557273
15. CFC1 (Cryptic protein): listed by NicheNet v2, connectomeDB2020; secreted ligand; PMID 28126904
16. TDGF1: listed by NicheNet v2, connectomeDB2020; secreted ligand; PMID 28126904
17. ACVR1B+ACVR2A+CRIPTO: listed by OmniPath ligrecextra
18. ACVR1B+ACVR2A+TDGF1: listed by CellPhoneDB v5; Signaling by NODAL; ligand-receptor
19. ACVR1B+ACVR2B+CRIPTO: listed by OmniPath ligrecextra
20. ACVR1C+ACVR2B+CRIPTO: listed by OmniPath ligrecextra
21. ACVR1C+ACVR2B+TDGF1: listed by CellPhoneDB v5; Signaling by NODAL; ligand-receptor; PMID 15150278
22. BMPR2 (Bone morphogenetic protein receptor type-2): listed by ConnectomeDB2025; PMID 35643319
23. THRB (Thyroid hormone receptor beta): listed by Qiao 2014